Enzyme: validamine 7-phosphate valienyltransferase
EC 2.5.1.135
Class: Transferases > Transferring alkyl or aryl groups, other than methyl groups > Transferring alkyl or aryl groups, other than methyl groups (only sub-subclass identified to date)
Systematic name: GDP-valienol:validamine 7-phosphate valienyltransferase
Also called: vldE (gene name); valL (gene name)

Reaction:
* GDP-valienol + validamine 7-phosphate = validoxylamine A 7'-phosphate + GDP

Reactions in KEGG:
* NDP-1-epi-valienol + 2-Amino-1,5-anhydro-2-deoxyglucitol <=> Salbostatin 6'-phosphate + NDP (R11250)
* Validamine 7-phosphate + NDP-1-epi-valienol <=> Validoxylamine A 7'-phosphate + NDP (R11239)
* GDP-valienol + Validamine 7-phosphate <=> Validoxylamine A 7'-phosphate + GDP (R11497)

Substrates:
* GDP-valienol; validamine 7-phosphate

Products:
* validoxylamine A 7'-phosphate; GDP

Pathways:
* Acarbose and validamycin biosynthesis (map00525)
* Metabolic pathways (map01100)
* Biosynthesis of secondary metabolites (map01110)

Comment:
* The enzyme, characterized from several Streptomyces strains, is involved in the biosynthesis of the antifungal agent validamycin A.

Orthologs:
* validamine 7-phosphate valienyltransferase (valL, salC, K20436)

History:
* EC 2.5.1.135 created 2016

References:
* Asamizu S et al. Pseudoglycosyltransferase catalyzes nonglycosidic C-N coupling in validamycin a biosynthesis. J Am Chem Soc 133:12124-35 (2011) PMID:21766819
* Zheng L et al. Structural and functional analysis of validoxylamine A 7'-phosphate synthase ValL involved in validamycin A biosynthesis. PLoS One 7:e32033 (2012) PMID:22384130
* Cavalier MC et al. Mechanistic insights into validoxylamine A 7'-phosphate synthesis by VldE using the structure of the entire product complex. PLoS One 7:e44934 (2012) PMID:23028689
